MNXR139140: nitrogen:ferricytochrome-c oxidoreductase (N2O-forming)

Reaction: 2 H(+) (MNXM1) + 2 Ferrocytochrome c (MNXM731957) + nitrous oxide (MNXM738430) = N2 (MNXM51036) + 2 Ferricytochrome c (MNXM731952) + H2O (WATER)
Mass and charge balanced.
Compounds:
- H(+) (MNXM1; mnx:PROTON), H, charge 1, SMILES [H+]
- Ferrocytochrome c (MNXM731957; keggC:C00126), C42H44FeN8O8S2*4, charge 0, SMILES [*]NC(=O)[C@H](CSC(C)C1=C(C)/C2=C/C3=C(C(C)SC[C@H](NC([*])=O)C(=O)N[*])C(C)=C4/C=C5\N=C(/C=C6C(/CCC(=O)O)=C(C)/C(=C/C1=N2)N/6[Fe]N43)C(CCC(=O)O)=C5C)NC([*])=O
- nitrous oxide (MNXM738430; chebi:17045), N2O, charge 0, SMILES N#[N+][O-]
- N2 (MNXM51036; chebi:17997), N2, charge 0, SMILES N#N
- Ferricytochrome c (MNXM731952; keggC:C00125), C42H44FeN8O8S2*4, charge 1, SMILES [*]NC(=O)[C@H](CSC(C)C1=C(C)/C2=C/C3=C(C(C)SC[C@H](NC([*])=O)C(=O)N[*])C(C)=C4/C=C5\N=C(/C=C6C(/CCC(=O)O)=C(C)/C(=C/C1=N2)N/6[Fe+]N43)C(CCC(=O)O)=C5C)NC([*])=O
- H2O (WATER; mnx:WATER), H2O, charge 0, SMILES [H]O[H]
EC numbers: 1.7.2.4 (nitrous-oxide reductase)

The same reaction in each source database:
- KEGG R02804 (nitrogen:ferricytochrome-c oxidoreductase (N2O-forming)): Nitrogen + 2 Ferricytochrome c + H2O <=> Nitrous oxide + 2 Ferrocytochrome c + 2 H+
